Regulon: GlcC regulon
Species: Paracoccus denitrificans PD1222
Database: RegPrecise 3
Biological process: Glycolate utilization
Effector: Glycolate
Regulator family: GntR/Others
Regulator locus tag: Pden_4400
Regulog: GlcC - Rhodobacterales
Regulator type: Transcription factor
Regulation mode: activator (repressor)
Size: 3 genes in 1 operons
Method: comparative genomics reconstruction; positions are relative to the first gene's start codon

Regulated operons:
- glcD-glcE-glcF. Site: ATGTGGTCTGAAAATTATACCAAGA at -71 (score 6.1). Genes: glcD (Pden_4399): Glycolate dehydrogenase (EC 1.1.99.14), subunit GlcD; glcE (Pden_4398): Glycolate dehydrogenase (EC 1.1.99.14), FAD-binding subunit GlcE; glcF (Pden_4397): Glycolate dehydrogenase (EC 1.1.99.14), iron-sulfur subunit GlcF.
